EP300
Type: protein
Organism: Homo sapiens
Identifier: Q09472
Protein name: Histone acetyltransferase p300

Curated causal relations that act on it:
1. EP300 (Histone acetyltransferase p300) up-regulates the activity of EP300 by acetylation.
  Evidence (PMID 28045112; Homo sapiens, RAW-264.7 cell): Brd3 interacts with both IRF3 and p300, increases p300-mediated acetylation of IRF3, and enhances the association of IRF3 with p300 upon virus infection. Brd3 enhances p300-mediated acetylation of IRF3 Importantly, Brd3 promotes the recruitment of IRF3/p300 complex to the promoter of Ifnb1, and increases the acetylation of histone3/histone4 within the Ifnb1 promoter, leading to the enhancement of type I interferon production.
2. BRD3 (Bromodomain-containing protein 3) up-regulates the activity of EP300 by binding.
  Evidence (PMID 28045112; Homo sapiens, RAW-264.7 cell): Brd3 interacts with both IRF3 and p300, increases p300-mediated acetylation of IRF3, and enhances the association of IRF3 with p300 upon virus infection. Brd3 enhances p300-mediated acetylation of IRF3
3. BRD4 (Bromodomain-containing protein 4) up-regulates the activity of EP300 by binding.
  Evidence (PMID 32544088; Homo sapiens): In this study, we explored the role of Brd4 and its interaction with the p300 acetyltransferase in the regulation of Nox4 and the in vivo efficacy of a BET inhibitor to reverse established age-associated lung fibrosis.  Together, these studies suggest that Brd4 enhances p300-mediated histone acetylation.
4. CTNNB1 (Catenin beta-1) up-regulates EP300 by binding.
  Evidence (PMID 10775268; Homo sapiens): Ctnnb1 forms a ternary complex with lef1 and ep300 that is disrupted by ctnnbip1 binding
5. DTX1 (E3 ubiquitin-protein ligase DTX1) up-regulates EP300 by binding.
  Evidence (PMID 11564735; Homo sapiens): We found that a significant fraction of dtx1 proteins were localized in the nucleus and physically interacted with the transcriptional coactivator p300.
6. MAML1 (Mastermind-like protein 1) up-regulates EP300 by binding.
  Evidence (PMID 16530044; Homo sapiens): Maml-1 is preassociated with other components of the transcriptional machinery, such as p300
7. MN1 (Transcriptional activator MN1) up-regulates the activity of EP300 by binding.
  Evidence (PMID 12569362; in vitro): Taken together, our results indicate that MN1 is a transcription coactivator rather than a sequence-specific transcription factor, and that it may stimulate RAR/RXR-mediated transcription through interaction with p160 and p300.
8. NUP98-HOXA9 (fusion protein) up-regulates the activity of EP300 by binding.
  Evidence (PMID 28630438; Homo sapiens, HEK-293 cell): NUP98-HOXA9 has an activator-repressor role in transcriptional regulation driven by p300 and HDAC1 interactions. The chromosomal translocation t(7;11)(p15, p15), encoding the fusion protein NUP98-HOXA9 (NHA9), is a rare poor risk cytogenetic event in AML associated with a particularly poor prognosis.In summary, NHA9 deregulates the expression of key leukemic genes, including MEIS1-HOXA9-PBX3 complex, through the enhancer binding and the direct interaction of the fusion protein with HDAC and p300 transcriptional regulators.
9. PTMS (Parathymosin) up-regulates the activity of EP300 by binding.
  Evidence (PMID 16150697; Homo sapiens, HeLa cell): Macromolecular translocation inhibitor II (MTI-II), which was first identified as an in vitro inhibitor of binding between the highly purified glucocorticoid receptor (GR) and isolated nuclei, is an 11.5-kDa Zn2+-binding protein that is also known as ZnBP or parathymosin. MTI-II Enhances GR-dependent Transcription through Its Acidic Domain. MTI-II Enhances GR-dependent Transcription in Cooperation with SRC-1 and p300 in Vivo. CBP and p300 Coprecipitate with MTI-II in a Glucocorticoid Hormone-dependent Manner. Immunoprecipitation analysis showed that in the presence of glucocorticoid hormone, p300 and CREB-binding protein are coprecipitated with MTI-II. Furthermore, the knockdown of endogenous MTI-II by RNAi reduces the transcriptional activity of GR in cells.
10. TTC5 (Tetratricopeptide repeat protein 5) up-regulates the activity of EP300 by binding.
  Evidence (PMID 15448695; Homo sapiens, U2-OS cell): DNA damage activates ATM kinase which then phosphorylates Strap at Ser 203 (red circles). Phosphorylated Strap is stabilized and undergoes nuclear accumulation where it assembles into a co-activator complex, which includes p300 and cofactors such as JMY
11. USP24 (Ubiquitin carboxyl-terminal hydrolase 24) stabilizes EP300 by deubiquitination.
  Evidence (PMID 27991932; Homo sapiens, A-549 cell): In this study, several cancer-related proteins (Bax, p300, E2F4 and securin) have been proven to be substrates of ubiquitin-specific peptidase 24 (USP24), and relevance has been shown between USP24 and its substrates in samples from clinical lung cancer patients.  Knockdown of USP24 decreases Bax and p300 levels
12. AKT (protein family: AKT1, AKT2, AKT3) up-regulates EP300 by phosphorylation at Ser1834 (MLRRRMAsMQRTGVV); target in P300/PCAF.
  Evidence (PMID 16926151; Homo sapiens): We find that suberoylanilide hydroxamic acid stimulates akt activity, which is required to phosphorylate p300 at ser(1834). Akt-mediated phosphorylation of p300 dramatically increases its acetyltransferase activity
  Evidence (PMID 17964260; Homo sapiens): Akt1 and 2 promote the association of myod with p300 and pcaf acetyltransferases, via direct phosphorylation of p300.
13. AKT1 (RAC-alpha serine/threonine-protein kinase) up-regulates EP300 by phosphorylation at Ser1834 (MLRRRMAsMQRTGVV); target in P300/PCAF.
  Evidence (PMID 17964260; Homo sapiens, muscle): Akt1 and 2 promote the association of myod with p300 and pcaf acetyltransferases, via direct phosphorylation of p300.
  Evidence (PMID 16926151; Homo sapiens): We find that suberoylanilide hydroxamic acid stimulates akt activity, which is required to phosphorylate p300 at ser(1834). Akt-mediated phosphorylation of p300 dramatically increases its acetyltransferase activity
14. AKT2 (RAC-beta serine/threonine-protein kinase) up-regulates EP300 by phosphorylation at Ser1834 (MLRRRMAsMQRTGVV); target in P300/PCAF.
  Evidence (PMID 16926151; Homo sapiens): We find that suberoylanilide hydroxamic acid stimulates akt activity, which is required to phosphorylate p300 at ser(1834). Akt-mediated phosphorylation of p300 dramatically increases its acetyltransferase activity
  Evidence (PMID 17964260; Homo sapiens, muscle): Akt1 and 2 promote the association of myod with p300 and pcaf acetyltransferases, via direct phosphorylation of p300.
15. ATM (Serine-protein kinase ATM) up-regulates EP300 by phosphorylation at Ser106 (GPGQVMAsQAQQSSP).
  Evidence (PMID 20471956; Homo sapiens): Atm mediates phosphorylation of p300 in response to dna damageexpression of nonphosphorylatable serine to alanine form of p300 (s106a) destabilized both p300 and nbs1 proteins, after dna damage
16. CDK9 (Cyclin-dependent kinase 9) up-regulates the activity of EP300 by phosphorylation.
  Evidence (PMID 35745840; Homo sapiens): As Cdk9 phosphorylates both RNA polymerase II and p300 and increases p300-HAT activity , the effects of CUR and PyrC on the kinase activity of Cdk9 were examined . As Cdk9 phosphorylates both RNA polymerase II and p300 and increases p300-HAT activity, the effects of CUR and PyrC on the kinase activity of Cdk9 were examined.
17. ERK1/2 (protein family: MAPK3, MAPK1) up-regulates EP300 by phosphorylation at Ser2366 (MEQGHFAsPDQNSML), Ser2279 (PVQPNPMsPQQHMLP), Ser2315 (RSPQPVPsPRPQSQP).
  Evidence (PMID 17623675; Homo sapiens): Serine residues (ser-2279, ser-2315, and ser-2366) on the c terminus of p300 were the major signaling targets of egf. Furthermore, the c-terminal serine phosphorylation of p300 stimulated its histone acetyltransferase activity these results also constituted the first report identifying the unique p300 phosphorylation sites induced by erk2 in vivo.
  Evidence (PMID 17623675; Homo sapiens): Erk2-mediated c-terminal serine phosphorylation of p300 (ser-2279, ser-2315, and ser-2366) is vital to the regulation of epidermal growth factor-induced keratin 16 gene expression.
18. HIPK2 (Homeodomain-interacting protein kinase 2) up-regulates the activity of EP300 by phosphorylation.
  Evidence (PMID 20573984; Homo sapiens): Furthermore, HIPK2 forms a complex with the coactivator p300 and AML1, phosphorylates p300 at multiple Serine/Threonine sites and activates p300 HAT activity and coactivator function.
19. MAPK1 (Mitogen-activated protein kinase 1) up-regulates EP300 by phosphorylation at Ser2315 (RSPQPVPsPRPQSQP), Ser2366 (MEQGHFAsPDQNSML), Ser2279 (PVQPNPMsPQQHMLP).
  Evidence (PMID 17623675; Homo sapiens): Erk2-mediated c-terminal serine phosphorylation of p300 (ser-2279, ser-2315, and ser-2366) is vital to the regulation of epidermal growth factor-induced keratin 16 gene expression.
  Evidence (PMID 17623675; Homo sapiens): Serine residues (ser-2279, ser-2315, and ser-2366) on the c terminus of p300 were the major signaling targets of egf. Furthermore, the c-terminal serine phosphorylation of p300 stimulated its histone acetyltransferase activity these results also constituted the first report identifying the unique p300 phosphorylation sites induced by erk2 in vivo.
20. ROCK2 (Rho-associated protein kinase 2) up-regulates the activity of EP300 by phosphorylation.
  Evidence (PMID 16574662; Homo sapiens): Nuclear Rho kinase, ROCK2, targets p300 acetyltransferase. p300 acetyltransferase activity is dependent on its phosphorylation status in cells, and p300 phosphorylation by ROCK2 results in an increase in its acetyltransferase activity in vitro.
21. MAML1 (Mastermind-like protein 1) up-regulates EP300 by relocalization.
  Evidence (PMID 19304754; Homo sapiens): We show that maml1 potentiates p300 autoacetylation and p300 transcriptional activation. Maml1 directly enhances p300 hat activity, and this coincides with the translocation of maml1, p300 and acetylated histones to nuclear bodies.
22. EID1 (EP300-interacting inhibitor of differentiation 1) down-regulates the activity of EP300 by binding.
  Evidence (PMID 11073990): Inhibition of MyoD may be explained by EID-1's ability to bind and inhibit p300's histone acetylase activity, an essential MyoD coactivator.
  Evidence (PMID 11073989): Here, we show that EID-1 is a potent inhibitor of differentiation and link this activity to its ability to inhibit p300 (and the highly related molecule, CREB-binding protein, or CBP) histone acetylation activity.
23. FBXO3 (F-box only protein 3) destabilizes EP300 by binding.
  Evidence (PMID 18809579; Homo sapiens, BOSC-23 cell): O clarify the role of PML in transcription regulation, we purified the PML complex and identified Fbxo3 (Fbx3), Skp1, and Cullin1 as novel components of this complex. Fbx3 formed SCF(Fbx3) ubiquitin ligase and promoted the degradation of HIPK2 and p300 by the ubiquitin-proteasome pathway.
24. MDM2 (E3 ubiquitin-protein ligase Mdm2) down-regulates EP300 by binding.
  Evidence (PMID 11070080; Homo sapiens, HeLa cell): Mdm2, a negative-feedback regulator of p53, inhibited p300-mediated p53 acetylation by complexing with these two proteins.
25. SKI (Ski oncogene) down-regulates EP300 by binding; target in CBP/p300.
  Evidence (PMID 10575014; Homo sapiens): Smad2/3 interacts with c-ski through its c-terminal mh2 domain in a tgf-beta-dependent mannerc-ski is incorporated in the smad dna binding complex, interferes with the interaction of smad3 with a transcriptional co-activator, p300, and in turn recruits hdac. c-ski is thus a transcriptional co-repressor that links smads to hdac in tgf-beta signaling.
26. SIRT1 (NAD-dependent protein deacetylase sirtuin-1) down-regulates EP300 by deacetylation at Lys1020 (EERSTELkTEIKEEE), Lys1024 (TELKTEIkEEEDQPS).
  Evidence (PMID 19047049; Homo sapiens, breast cancer cell): Sirt1 induces deacetylation and repression of p300 itself (81). Mutational analysis demonstrated that sirt1 repression of p300 involves both lysine 1020 and lysine 1024
27. CDK1 (Cyclin-dependent kinase 1) destabilizes EP300 by phosphorylation at Ser2039 (GLGQVGIsPLKPGTV), Ser1038 (STSATQSsPAPGQSK).
  Evidence (PMID 24530506; Homo sapiens, lung cancer cell): In this study, we found that p300 was highly phosphorylated and its level was decreased during mitosis and tumorigenesis. In vitro and in vivo experiments aimed showed that cyclin-dependent kinase 1 (CDK1) and ERK1/2 phosphorylated p300 on Ser1038 and Ser2039. Mutations of Ser1038 and Ser2039 increased p300 protein stability and levels.
28. CDK1 (Cyclin-dependent kinase 1) down-regulates the quantity of EP300 by phosphorylation at Ser2039 (GLGQVGIsPLKPGTV), Ser1038 (STSATQSsPAPGQSK).
  Evidence (PMID 24530506; Homo sapiens): Loss of CDK1 decreased p300 phosphorylation, but increased the p300 level. Our results showed that phosphorylation of p300 by CDK1 at Ser1038 and Ser2039 repressed the proliferation and metastasis activity of lung cancer cells in vitro.
29. ERK1/2 (protein family: MAPK3, MAPK1) destabilizes EP300 by phosphorylation at Ser2039 (GLGQVGIsPLKPGTV), Ser1038 (STSATQSsPAPGQSK).
  Evidence (PMID 24530506; Homo sapiens, lung cancer cell): In this study, we found that p300 was highly phosphorylated and its level was decreased during mitosis and tumorigenesis. In vitro and in vivo experiments aimed showed that cyclin-dependent kinase 1 (CDK1) and ERK1/2 phosphorylated p300 on Ser1038 and Ser2039. Mutations of Ser1038 and Ser2039 increased p300 protein stability and levels.
30. PRKAA1 (5'-AMP-activated protein kinase catalytic subunit alpha-1) down-regulates EP300 by phosphorylation at Ser89 (SELLRSGsSPNLNMG).
  Evidence (PMID 21940946; Homo sapiens, macrophage, leukemia cell, monocyte): The mechanism of ampk-mediated anti- inflammation involves the induction of p300 ser89 phosphor- ylation and subsequent inactivation of p300 hat activity.
31. PRKCD (Protein kinase C delta type) down-regulates EP300 by phosphorylation at Ser89 (SELLRSGsSPNLNMG).
  Evidence (PMID 12379484; Homo sapiens): Inhibition of histone acetyltransferase function of p300 by pkcdeltawe found that pkcdelta but not classical pkc, specifically phosphorylates p300 at serine 89 in vitro and in vivo. This phosphorylation causes inhibition of p300 intrinsic hat activity.
32. RPS6KA6 (Ribosomal protein S6 kinase alpha-6) down-regulates the activity of EP300 by phosphorylation at Ser89 (SELLRSGsSPNLNMG).
  Evidence (PMID 34261798): Figure 2G shows that Ser89 phosphorylation of p300, an event that inhibits p300's acetyltransferase activity (13), was decreased in RSK4-silenced A549 and T24 cells. Consequently, RSK4 may regulate the activity of the NFκB pathway by direct phosphorylation of p300, as recombinant RSK4 phosphorylates p300 on Ser89 in vitro
33. SIK2 (Serine/threonine-protein kinase SIK2) down-regulates the activity of EP300 by phosphorylation at Ser89 (SELLRSGsSPNLNMG).
  Evidence (PMID 26983400; Homo sapiens): Indeed, overexpression of SIK2 increased p300 phosphorylation at Ser89, while knockdown of SIK2 decreased it (Fig. 4B).
34. Cullin 1-RBX1-Skp1 (complex: RBX1, SKP1, CUL1) destabilizes EP300 by polyubiquitination.
  Evidence (PMID 18809579; Homo sapiens, BOSC-23 cell): O clarify the role of PML in transcription regulation, we purified the PML complex and identified Fbxo3 (Fbx3), Skp1, and Cullin1 as novel components of this complex. Fbx3 formed SCF(Fbx3) ubiquitin ligase and promoted the degradation of HIPK2 and p300 by the ubiquitin-proteasome pathway.
35. BRMS1 (Breast cancer metastasis-suppressor 1) destabilizes EP300 by ubiquitination.
  Evidence (PMID 23269275; Homo sapiens, HEK-293 cell): BRMS1 suppresses lung cancer metastases through an E3 ligase function on histone acetyltransferase p300. BRMS1 induces polyubiquitination of p300, resulting in its proteasome-mediated degradation.